amylocyclicin biosynthetic gene cluster from Bacillus velezensis FZB42 (MIBiG BGC0000616)

Organism: Bacillus velezensis FZB42 (NCBI taxon 326423)
Biosynthetic class: ribosomal, unmodified
Locus: CP000560.1, positions 3044506-3048678. Evidence linking the locus to the compound: Knock-out studies
Annotation: completeness complete, quality questionable.

Compounds
- amylocyclicin: bioactivity: antibacterial

Genes, in cluster order
- RBAM_029190 (ABS75250.1; 73 aa, - strand): hypothetical protein
- RBAM_029200 (ABS75251.1; 149 aa, - strand): hypothetical protein
- RBAM_029210 (ABS75252.1; 234 aa, - strand): putative ABC-transporter ATP-binding protein. predicted role: transport
- RBAM_029220 (ABS75253.1; 551 aa, - strand): hypothetical protein
- RBAM_029230 (ABS75254.1; 112 aa, - strand): hypothetical protein. predicted role: biosynthetic; domains TIGR03651
- RBAM_029240 (ABS75255.1; 190 aa, - strand): hypothetical protein

References: PMID 24610713